Medroxyprogesterone Acetate (part 2 of 3)
Homo sapiens, Comparative Toxicogenomics Database, MeSH D017258

- Medroxyprogesterone Acetate inhibits the reaction [Lipopolysaccharides results in increased expression of ICAM1 protein] (PMID 15358673)
- Mifepristone inhibits the reaction [Medroxyprogesterone Acetate inhibits the reaction [Lipopolysaccharides results in increased expression of ICAM1 protein]] (PMID 15358673)
- 2-methyl-2H-pyrazole-3-carboxylic acid (2-methyl-4-o-tolylazophenyl)amide inhibits the reaction [[IFNG protein co-treated with [Medroxyprogesterone Acetate co-treated with Cyclic AMP]] results in increased expression of IDO1 mRNA] (PMID 32781018)
- 2-methyl-2H-pyrazole-3-carboxylic acid (2-methyl-4-o-tolylazophenyl)amide inhibits the reaction [[IFNG protein co-treated with [Medroxyprogesterone Acetate co-treated with Cyclic AMP]] results in increased expression of IDO1 protein] (PMID 32781018)
- [IFNG protein co-treated with [Medroxyprogesterone Acetate co-treated with Cyclic AMP]] results in increased expression of IDO1 mRNA (PMID 32781018)
- [IFNG protein co-treated with [Medroxyprogesterone Acetate co-treated with Cyclic AMP]] results in increased expression of IDO1 protein (PMID 32781018)
- 2-methyl-2H-pyrazole-3-carboxylic acid (2-methyl-4-o-tolylazophenyl)amide inhibits the reaction [[IFNG protein co-treated with [Medroxyprogesterone Acetate co-treated with Cyclic AMP]] results in increased abundance of Kynurenine] (PMID 32781018)
- 2-methyl-2H-pyrazole-3-carboxylic acid (2-methyl-4-o-tolylazophenyl)amide inhibits the reaction [[IFNG protein co-treated with [Medroxyprogesterone Acetate co-treated with Cyclic AMP]] results in increased expression of TDO2 mRNA] (PMID 32781018)
- 2-methyl-2H-pyrazole-3-carboxylic acid (2-methyl-4-o-tolylazophenyl)amide inhibits the reaction [IFNG protein promotes the reaction [[Medroxyprogesterone Acetate co-treated with Cyclic AMP] results in increased expression of IGFBP1 mRNA]] (PMID 32781018)
- 2-methyl-2H-pyrazole-3-carboxylic acid (2-methyl-4-o-tolylazophenyl)amide inhibits the reaction [IFNG protein promotes the reaction [[Medroxyprogesterone Acetate co-treated with Cyclic AMP] results in increased expression of PRL mRNA]] (PMID 32781018)
- [Estrogens, Conjugated (USP) co-treated with Medroxyprogesterone Acetate] results in decreased secretion of IFNG protein (PMID 16236362)
- [IFNG protein co-treated with [Medroxyprogesterone Acetate co-treated with Cyclic AMP]] results in increased abundance of Kynurenine (PMID 32781018)
- [IFNG protein co-treated with [Medroxyprogesterone Acetate co-treated with Cyclic AMP]] results in increased expression of TDO2 mRNA (PMID 32781018)
- IFNG protein promotes the reaction [[Medroxyprogesterone Acetate co-treated with Cyclic AMP] results in increased expression of IGFBP1 mRNA] (PMID 32781018)
- IFNG protein promotes the reaction [[Medroxyprogesterone Acetate co-treated with Cyclic AMP] results in increased expression of PRL mRNA] (PMID 32781018)
- IFNG protein promotes the reaction [Tryptophan promotes the reaction [[Medroxyprogesterone Acetate co-treated with Cyclic AMP] results in increased expression of IGFBP1 mRNA]] (PMID 32781018)
- IFNG protein promotes the reaction [Tryptophan promotes the reaction [[Medroxyprogesterone Acetate co-treated with Cyclic AMP] results in increased expression of PRL mRNA]] (PMID 32781018)
- [Estradiol co-treated with Bucladesine co-treated with Medroxyprogesterone Acetate] results in increased expression of IFRD2 mRNA (PMID 20823114)
- 2-hydroxyestradiol promotes the reaction [[Medroxyprogesterone Acetate co-treated with Cyclic AMP] results in increased expression of IGFBP1 mRNA] (PMID 32781018)
- 2-methyl-2H-pyrazole-3-carboxylic acid (2-methyl-4-o-tolylazophenyl)amide inhibits the reaction [Kynurenine promotes the reaction [[Medroxyprogesterone Acetate co-treated with Cyclic AMP] results in increased expression of IGFBP1 mRNA]] (PMID 32781018)
- 2-methyl-2H-pyrazole-3-carboxylic acid (2-methyl-4-o-tolylazophenyl)amide inhibits the reaction [[Medroxyprogesterone Acetate co-treated with Cyclic AMP] results in increased expression of IGFBP1 mRNA] (PMID 32781018)
- 2-methyl-2H-pyrazole-3-carboxylic acid (2-methyl-4-o-tolylazophenyl)amide inhibits the reaction [Tryptophan promotes the reaction [[Medroxyprogesterone Acetate co-treated with Cyclic AMP] results in increased expression of IGFBP1 mRNA]] (PMID 32781018)
- 4-hydroxyestradiol promotes the reaction [[Medroxyprogesterone Acetate co-treated with Cyclic AMP] results in increased expression of IGFBP1 mRNA] (PMID 32781018)
- [8-Bromo Cyclic Adenosine Monophosphate co-treated with Medroxyprogesterone Acetate] results in increased expression of IGFBP1 mRNA (PMID 21903722)
- Azacitidine inhibits the reaction [[Estradiol co-treated with Bucladesine co-treated with Medroxyprogesterone Acetate] results in increased expression of IGFBP1 mRNA] (PMID 20823114)
- Azacitidine promotes the reaction [[Estradiol co-treated with Bucladesine co-treated with Medroxyprogesterone Acetate] results in increased expression of IGFBP1 protein] (PMID 20823114)
- [Bucladesine co-treated with Medroxyprogesterone Acetate] results in increased expression of IGFBP1 mRNA (PMID 30328349)
- Cadmium inhibits the reaction [[Medroxyprogesterone Acetate co-treated with Cyclic AMP] results in increased expression of IGFBP1 mRNA] (PMID 39892737)
- Cadmium inhibits the reaction [[Medroxyprogesterone Acetate co-treated with Cyclic AMP] results in increased expression of IGFBP1 protein] (PMID 39892737)
- Cannabidiol inhibits the reaction [[Medroxyprogesterone Acetate co-treated with Cyclic AMP] results in increased expression of IGFBP1 mRNA] (PMID 31953017)
- [Estradiol co-treated with Bucladesine co-treated with Medroxyprogesterone Acetate] results in increased expression of IGFBP1 mRNA (PMID 20823114)
- [Estradiol co-treated with Bucladesine co-treated with Medroxyprogesterone Acetate] results in increased expression of IGFBP1 protein (PMID 20823114)
- [Estradiol co-treated with Medroxyprogesterone Acetate] results in increased expression of IGFBP1 (PMID 12093828)
- [Estradiol co-treated with Medroxyprogesterone Acetate] results in increased expression of IGFBP1 mRNA (PMID 11756571)
- [Estradiol deficiency co-treated with Medroxyprogesterone Acetate deficiency] results in decreased expression of IGFBP1 mRNA (PMID 11756571)
- [Estradiol deficiency co-treated with Medroxyprogesterone Acetate deficiency] results in increased expression of IGFBP1 mRNA (PMID 11756571)
- Estradiol promotes the reaction [Medroxyprogesterone Acetate results in increased expression of IGFBP1 mRNA] (PMID 11756571)
- Kynurenine promotes the reaction [[Medroxyprogesterone Acetate co-treated with Cyclic AMP] results in increased expression of IGFBP1 mRNA] (PMID 32781018)
- [Medroxyprogesterone Acetate co-treated with 8-Bromo Cyclic Adenosine Monophosphate] results in increased secretion of IGFBP1 protein (PMID 16709600)
- [Medroxyprogesterone Acetate co-treated with Cyclic AMP] results in increased expression of IGFBP1 mRNA (PMID 31953017, 32781018)
- [Medroxyprogesterone Acetate co-treated with Cyclic AMP] results in increased expression of IGFBP1 protein (PMID 39892737)
- [Medroxyprogesterone Acetate co-treated with Estradiol co-treated with Colforsin] results in increased expression of IGFBP1 mRNA (PMID 31154070)
- NAD inhibits the reaction [[Medroxyprogesterone Acetate co-treated with Cyclic AMP] results in increased expression of IGFBP1 mRNA] (PMID 32781018)
- Tryptophan promotes the reaction [[Medroxyprogesterone Acetate co-treated with Cyclic AMP] results in increased expression of IGFBP1 mRNA] (PMID 32781018)
- [Estradiol co-treated with Bucladesine co-treated with Medroxyprogesterone Acetate] results in increased expression of IGFBP3 mRNA (PMID 20823114)
- [Estradiol co-treated with Bucladesine co-treated with Medroxyprogesterone Acetate] results in increased expression of IGFBP4 mRNA (PMID 20823114)
- [Estradiol co-treated with Bucladesine co-treated with Medroxyprogesterone Acetate] results in increased expression of IL12B mRNA (PMID 20823114)
- [Estrogens, Conjugated (USP) co-treated with Medroxyprogesterone Acetate] results in decreased secretion of IL2 protein (PMID 16236362)
- [Estradiol co-treated with Bucladesine co-treated with Medroxyprogesterone Acetate] results in decreased expression of IL23A mRNA (PMID 20823114)
- [Polyphenols co-treated with Antioxidants co-treated with Eicosapentaenoic Acid co-treated with Docosahexaenoic Acids co-treated with Medroxyprogesterone Acetate co-treated with Celecoxib] results in decreased expression of IL6 (PMID 16702388)
- [Estradiol co-treated with Bucladesine co-treated with Medroxyprogesterone Acetate] results in increased expression of INTS7 mRNA (PMID 20823114)
- [Estradiol co-treated with Bucladesine co-treated with Medroxyprogesterone Acetate] results in increased expression of IRF9 mRNA (PMID 20823114)
- [Estradiol co-treated with Bucladesine co-treated with Medroxyprogesterone Acetate] results in decreased expression of ISG20L2 mRNA (PMID 20823114)
- [Estradiol co-treated with Bucladesine co-treated with Medroxyprogesterone Acetate] results in decreased expression of ITGB1 mRNA (PMID 20823114)
- [Estradiol co-treated with Bucladesine co-treated with Medroxyprogesterone Acetate] results in decreased expression of ITIH5 mRNA (PMID 20823114)
- [Estradiol co-treated with Bucladesine co-treated with Medroxyprogesterone Acetate] results in decreased expression of KCNC4 mRNA (PMID 20823114)
- Azacitidine inhibits the reaction [[Estradiol co-treated with Bucladesine co-treated with Medroxyprogesterone Acetate] results in decreased expression of KRT8 mRNA] (PMID 20823114)
- [Estradiol co-treated with Bucladesine co-treated with Medroxyprogesterone Acetate] results in decreased expression of KRT8 mRNA (PMID 20823114)
- [Estradiol co-treated with Bucladesine co-treated with Medroxyprogesterone Acetate] results in increased expression of LAMB2 mRNA (PMID 20823114)
- [Estradiol co-treated with Medroxyprogesterone Acetate] results in decreased expression of LCN2 mRNA (PMID 15866426)
- [Estradiol co-treated with Bucladesine co-treated with Medroxyprogesterone Acetate] results in increased expression of LDHA mRNA (PMID 20823114)
- [Estradiol co-treated with Bucladesine co-treated with Medroxyprogesterone Acetate] results in decreased expression of LGALS3 mRNA (PMID 20823114)
- [Estradiol co-treated with Bucladesine co-treated with Medroxyprogesterone Acetate] results in increased expression of LPAR3 mRNA (PMID 20823114)
- [Estradiol co-treated with Bucladesine co-treated with Medroxyprogesterone Acetate] results in increased expression of LTBP1 mRNA (PMID 20823114)
- [Estradiol co-treated with Bucladesine co-treated with Medroxyprogesterone Acetate] results in decreased expression of MAP1A mRNA (PMID 20823114)
- [Estradiol co-treated with Bucladesine co-treated with Medroxyprogesterone Acetate] results in increased expression of MAP4K4 mRNA (PMID 20823114)
- [Estradiol co-treated with Bucladesine co-treated with Medroxyprogesterone Acetate] results in increased expression of MGAT4B mRNA (PMID 20823114)
- [Bucladesine co-treated with Medroxyprogesterone Acetate] results in decreased expression of MIR27B mRNA (PMID 30328349)
- [Estradiol co-treated with Bucladesine co-treated with Medroxyprogesterone Acetate] results in increased expression of MMP2 mRNA (PMID 20823114)
- [Estradiol co-treated with Bucladesine co-treated with Medroxyprogesterone Acetate] results in decreased expression of MTHFD2 mRNA (PMID 20823114)
- [Estradiol co-treated with Bucladesine co-treated with Medroxyprogesterone Acetate] results in decreased expression of MTR mRNA (PMID 20823114)
- [Estradiol co-treated with Bucladesine co-treated with Medroxyprogesterone Acetate] results in decreased expression of MUC12 mRNA (PMID 20823114)
- [Estradiol co-treated with Bucladesine co-treated with Medroxyprogesterone Acetate] results in decreased expression of MYH9 mRNA (PMID 20823114)
- [Estradiol co-treated with Bucladesine co-treated with Medroxyprogesterone Acetate] results in decreased expression of MYL12A mRNA (PMID 20823114)
- [Estradiol co-treated with Bucladesine co-treated with Medroxyprogesterone Acetate] results in decreased expression of MYL12B mRNA (PMID 20823114)
- [Estradiol co-treated with Bucladesine co-treated with Medroxyprogesterone Acetate] results in decreased expression of MYLK mRNA (PMID 20823114)
- [Estradiol co-treated with Bucladesine co-treated with Medroxyprogesterone Acetate] results in decreased expression of MYOF mRNA (PMID 20823114)
- [Estradiol co-treated with Bucladesine co-treated with Medroxyprogesterone Acetate] results in decreased expression of NCF1 mRNA (PMID 20823114)
- Medroxyprogesterone Acetate promotes the reaction [PGR protein binds to NCOA1 protein] (PMID 15937332)
- [Estradiol co-treated with Bucladesine co-treated with Medroxyprogesterone Acetate] results in increased expression of NDST1 mRNA (PMID 20823114)
- [Estradiol co-treated with Bucladesine co-treated with Medroxyprogesterone Acetate] results in decreased expression of NEXN mRNA (PMID 20823114)
- [Estradiol co-treated with Bucladesine co-treated with Medroxyprogesterone Acetate] results in decreased expression of NOM1 mRNA (PMID 20823114)
- Medroxyprogesterone Acetate inhibits the reaction [Estradiol results in increased activity of NOS3 protein] (PMID 15358673)
- Medroxyprogesterone Acetate inhibits the reaction [Estradiol results in increased expression of NOS3 protein] (PMID 15358673)
- [Estradiol co-treated with Bucladesine co-treated with Medroxyprogesterone Acetate] results in increased expression of NPHP1 mRNA (PMID 20823114)
- [Estradiol co-treated with Bucladesine co-treated with Medroxyprogesterone Acetate] results in decreased expression of NPTXR mRNA (PMID 20823114)
- Medroxyprogesterone Acetate inhibits the reaction [Estradiol results in increased expression of NPY1R mRNA] (PMID 19146866)
- [Estradiol co-treated with Bucladesine co-treated with Medroxyprogesterone Acetate] results in decreased expression of NR2F1 mRNA (PMID 20823114)
- [Medroxyprogesterone Acetate co-treated with 8-Bromo Cyclic Adenosine Monophosphate] results in decreased expression of NR3C1 mRNA (PMID 23275455)
- [Medroxyprogesterone Acetate co-treated with 8-Bromo Cyclic Adenosine Monophosphate] results in decreased expression of NR3C1 protein (PMID 23275455)
- NR3C1 protein affects the susceptibility to Medroxyprogesterone Acetate (PMID 23658782)
- [Medroxyprogesterone Acetate co-treated with 8-Bromo Cyclic Adenosine Monophosphate] results in increased expression of NR3C2 mRNA (PMID 23275455)
- [Medroxyprogesterone Acetate co-treated with 8-Bromo Cyclic Adenosine Monophosphate] results in increased expression of NR3C2 protein (PMID 23275455)
- [Estradiol co-treated with Bucladesine co-treated with Medroxyprogesterone Acetate] results in decreased expression of NRIP1 mRNA (PMID 20823114)
- [Estradiol co-treated with Bucladesine co-treated with Medroxyprogesterone Acetate] results in increased expression of NT5E mRNA (PMID 20823114)
- [Estradiol co-treated with Bucladesine co-treated with Medroxyprogesterone Acetate] results in decreased expression of NTS mRNA (PMID 20823114)
- [Estradiol co-treated with Bucladesine co-treated with Medroxyprogesterone Acetate] results in decreased expression of NUP155 mRNA (PMID 20823114)
- [Estradiol co-treated with Bucladesine co-treated with Medroxyprogesterone Acetate] results in increased expression of OGFRL1 mRNA (PMID 20823114)
- [Estradiol co-treated with Bucladesine co-treated with Medroxyprogesterone Acetate] results in increased expression of OR8B8 mRNA (PMID 20823114)
- [Estradiol co-treated with Bucladesine co-treated with Medroxyprogesterone Acetate] results in increased expression of P4HB mRNA (PMID 20823114)
- [Estradiol co-treated with Bucladesine co-treated with Medroxyprogesterone Acetate] results in decreased expression of PAEP mRNA (PMID 20823114)
- [Estradiol co-treated with Bucladesine co-treated with Medroxyprogesterone Acetate] results in increased expression of PALM2AKAP2 mRNA (PMID 20823114)
- [Estradiol co-treated with Bucladesine co-treated with Medroxyprogesterone Acetate] results in decreased expression of PCDH18 mRNA (PMID 20823114)
- [Estradiol co-treated with Bucladesine co-treated with Medroxyprogesterone Acetate] results in decreased expression of PCDHB4 mRNA (PMID 20823114)
- [Estradiol co-treated with Medroxyprogesterone Acetate] results in decreased secretion of [PDGFA protein binds to PDGFB protein] (PMID 15866426)
- [Estradiol co-treated with Bucladesine co-treated with Medroxyprogesterone Acetate] results in increased expression of PDK1 mRNA (PMID 20823114)
- Cadmium inhibits the reaction [[Medroxyprogesterone Acetate co-treated with Cyclic AMP] results in increased expression of PGR mRNA] (PMID 39892737)
- [Medroxyprogesterone Acetate co-treated with Cyclic AMP] results in increased expression of PGR mRNA (PMID 39892737)
- [Estradiol co-treated with Bucladesine co-treated with Medroxyprogesterone Acetate] results in increased expression of PGRMC2 mRNA (PMID 20823114)
- [Estradiol co-treated with Bucladesine co-treated with Medroxyprogesterone Acetate] results in decreased expression of PITPNC1 mRNA (PMID 20823114)
- [Estradiol co-treated with Bucladesine co-treated with Medroxyprogesterone Acetate] results in increased expression of PKD2L1 mRNA (PMID 20823114)
- [Estradiol co-treated with Bucladesine co-treated with Medroxyprogesterone Acetate] results in increased expression of PLAT mRNA (PMID 20823114)
- [Estradiol co-treated with Bucladesine co-treated with Medroxyprogesterone Acetate] results in increased expression of PLEKHG3 mRNA (PMID 20823114)
- [Estradiol co-treated with Bucladesine co-treated with Medroxyprogesterone Acetate] results in decreased expression of PLS3 mRNA (PMID 20823114)
- [Estradiol co-treated with Bucladesine co-treated with Medroxyprogesterone Acetate] results in decreased expression of PPIA mRNA (PMID 20823114)
- [Estradiol co-treated with Bucladesine co-treated with Medroxyprogesterone Acetate] results in decreased expression of PPIAL4A mRNA (PMID 20823114)
- 2-hydroxyestradiol promotes the reaction [[Medroxyprogesterone Acetate co-treated with Cyclic AMP] results in increased expression of PRL mRNA] (PMID 32781018)
- 2-methyl-2H-pyrazole-3-carboxylic acid (2-methyl-4-o-tolylazophenyl)amide inhibits the reaction [Kynurenine promotes the reaction [[Medroxyprogesterone Acetate co-treated with Cyclic AMP] results in increased expression of PRL mRNA]] (PMID 32781018)
- 2-methyl-2H-pyrazole-3-carboxylic acid (2-methyl-4-o-tolylazophenyl)amide inhibits the reaction [[Medroxyprogesterone Acetate co-treated with Cyclic AMP] results in increased expression of PRL mRNA] (PMID 32781018)
- 2-methyl-2H-pyrazole-3-carboxylic acid (2-methyl-4-o-tolylazophenyl)amide inhibits the reaction [Tryptophan promotes the reaction [[Medroxyprogesterone Acetate co-treated with Cyclic AMP] results in increased expression of PRL mRNA]] (PMID 32781018)
- 4-hydroxyestradiol promotes the reaction [[Medroxyprogesterone Acetate co-treated with Cyclic AMP] results in increased expression of PRL mRNA] (PMID 32781018)
- [8-Bromo Cyclic Adenosine Monophosphate co-treated with Medroxyprogesterone Acetate] results in increased expression of PRL mRNA (PMID 21903722)
- [Bucladesine co-treated with Medroxyprogesterone Acetate] results in increased expression of PRL mRNA (PMID 30328349)
- Cadmium inhibits the reaction [[Medroxyprogesterone Acetate co-treated with Cyclic AMP] results in increased expression of PRL mRNA] (PMID 39892737)
- Cadmium inhibits the reaction [[Medroxyprogesterone Acetate co-treated with Cyclic AMP] results in increased expression of PRL protein] (PMID 39892737)
- Cannabidiol inhibits the reaction [[Medroxyprogesterone Acetate co-treated with Cyclic AMP] results in increased expression of PRL mRNA] (PMID 31953017)
- Cannabidiol inhibits the reaction [[Medroxyprogesterone Acetate co-treated with Estradiol co-treated with Colforsin] results in increased expression of PRL mRNA] (PMID 31154070)
- Cannabidiol inhibits the reaction [[Medroxyprogesterone Acetate co-treated with Estradiol co-treated with Colforsin] results in increased secretion of PRL protein] (PMID 31154070)
- Cannabinol inhibits the reaction [[Medroxyprogesterone Acetate co-treated with Estradiol co-treated with Colforsin] results in increased expression of PRL mRNA] (PMID 31154070)
- Cannabinol inhibits the reaction [[Medroxyprogesterone Acetate co-treated with Estradiol co-treated with Colforsin] results in increased secretion of PRL protein] (PMID 31154070)
- Dinoprostone promotes the reaction [[Estradiol co-treated with Medroxyprogesterone Acetate] results in increased expression of PRL mRNA] (PMID 7506205)
- Dronabinol inhibits the reaction [[Medroxyprogesterone Acetate co-treated with Estradiol co-treated with Colforsin] results in increased expression of PRL mRNA] (PMID 31154070)
- Dronabinol inhibits the reaction [[Medroxyprogesterone Acetate co-treated with Estradiol co-treated with Colforsin] results in increased secretion of PRL protein] (PMID 31154070)
- [Estradiol co-treated with Bucladesine co-treated with Medroxyprogesterone Acetate co-treated with Azacitidine] results in increased expression of PRL mRNA (PMID 20823114)
- [Estradiol co-treated with Bucladesine co-treated with Medroxyprogesterone Acetate co-treated with Azacitidine] results in increased expression of PRL protein (PMID 20823114)
- [Estradiol co-treated with Bucladesine co-treated with Medroxyprogesterone Acetate] results in increased expression of PRL mRNA (PMID 20823114)
- [Estradiol co-treated with Bucladesine co-treated with Medroxyprogesterone Acetate] results in increased expression of PRL protein (PMID 20823114)
- [Estradiol co-treated with Medroxyprogesterone Acetate] results in increased expression of PRL mRNA (PMID 7506205)
- Kynurenine promotes the reaction [[Medroxyprogesterone Acetate co-treated with Cyclic AMP] results in increased expression of PRL mRNA] (PMID 32781018)
- [Medroxyprogesterone Acetate co-treated with 8-Bromo Cyclic Adenosine Monophosphate] results in increased secretion of PRL protein (PMID 16709600)
- [Medroxyprogesterone Acetate co-treated with Bucladesine] results in increased secretion of PRL protein (PMID 36682589)
- [Medroxyprogesterone Acetate co-treated with Cyclic AMP] results in increased expression of PRL mRNA (PMID 31953017, 32781018)
- [Medroxyprogesterone Acetate co-treated with Cyclic AMP] results in increased expression of PRL protein (PMID 39892737)
- [Medroxyprogesterone Acetate co-treated with Estradiol co-treated with Colforsin] results in increased expression of PRL mRNA (PMID 31154070)
- [Medroxyprogesterone Acetate co-treated with Estradiol co-treated with Colforsin] results in increased secretion of PRL protein (PMID 31154070)
- Mifepristone inhibits the reaction [Medroxyprogesterone Acetate results in increased expression of PRL mRNA] (PMID 15774544)
- Rimonabant inhibits the reaction [Dronabinol inhibits the reaction [[Medroxyprogesterone Acetate co-treated with Estradiol co-treated with Colforsin] results in increased expression of PRL mRNA]] (PMID 31154070)
- Tryptophan promotes the reaction [[Medroxyprogesterone Acetate co-treated with Cyclic AMP] results in increased expression of PRL mRNA] (PMID 32781018)
- [Estradiol co-treated with Bucladesine co-treated with Medroxyprogesterone Acetate] results in decreased expression of PRSS12 mRNA (PMID 20823114)
- [Estradiol co-treated with Bucladesine co-treated with Medroxyprogesterone Acetate] results in increased expression of PTK7 mRNA (PMID 20823114)
- Cycloheximide inhibits the reaction [Medroxyprogesterone Acetate inhibits the reaction [Estradiol results in increased expression of PTP4A1 mRNA]] (PMID 19146866)
- Medroxyprogesterone Acetate inhibits the reaction [Estradiol results in increased expression of PTP4A1 mRNA] (PMID 19146866)
- [Estradiol co-treated with Bucladesine co-treated with Medroxyprogesterone Acetate] results in increased expression of PTPA mRNA (PMID 20823114)
- [Estradiol co-treated with Bucladesine co-treated with Medroxyprogesterone Acetate] results in increased expression of RAB1B mRNA (PMID 20823114)
- [Estradiol co-treated with Bucladesine co-treated with Medroxyprogesterone Acetate] results in increased expression of RAB31 mRNA (PMID 20823114)
- [Estradiol co-treated with Bucladesine co-treated with Medroxyprogesterone Acetate] results in decreased expression of RAN mRNA (PMID 20823114)
- Medroxyprogesterone Acetate inhibits the reaction [Hydrocortisone inhibits the reaction [Lipopolysaccharides affects the localization of RELA protein]] (PMID 15358673)
- Medroxyprogesterone Acetate inhibits the reaction [Lipopolysaccharides affects the localization of RELA protein] (PMID 15358673)
- Mifepristone inhibits the reaction [Medroxyprogesterone Acetate inhibits the reaction [Lipopolysaccharides affects the localization of RELA protein]] (PMID 15358673)
- [Estradiol co-treated with Bucladesine co-treated with Medroxyprogesterone Acetate] results in decreased expression of RET mRNA (PMID 20823114)
- [Estradiol co-treated with Bucladesine co-treated with Medroxyprogesterone Acetate] results in decreased expression of RGS10 mRNA (PMID 20823114)
- [Estradiol co-treated with Bucladesine co-treated with Medroxyprogesterone Acetate] results in decreased expression of RHOBTB3 mRNA (PMID 20823114)
- [Estradiol co-treated with Bucladesine co-treated with Medroxyprogesterone Acetate] results in increased expression of RIN1 mRNA (PMID 20823114)
- [Estradiol co-treated with Bucladesine co-treated with Medroxyprogesterone Acetate] results in decreased expression of RPL5P29 mRNA (PMID 20823114)
- [Estradiol co-treated with Bucladesine co-treated with Medroxyprogesterone Acetate] results in increased expression of RPN1 mRNA (PMID 20823114)
- [Estradiol co-treated with Bucladesine co-treated with Medroxyprogesterone Acetate] results in increased expression of RPS6KB1 mRNA (PMID 20823114)
- [Estradiol co-treated with Bucladesine co-treated with Medroxyprogesterone Acetate] results in decreased expression of RPSA mRNA (PMID 20823114)
